MNXR107055: N,N-dimethylglycine,5,6,7,8-tetrahydrofolate:electron-transferflavoprotein oxidoreductase (demethylating,5,10-methylenetetrahydrofolate-forming)

Reaction: (6R)-5,10-methylene-5,6,7,8-tetrahydrofolate (MNXM1102150) + Reduced electron-transferring flavoprotein (MNXM162270) + sarcosine (MNXM300) = (6S)-5,6,7,8-tetrahydrofolate (MNXM1103936) + Electron-transferring flavoprotein (MNXM2228) + N,N-dimethylglycine (MNXM464)
Not balanced or not checked.
Compounds:
- (6R)-5,10-methylene-5,6,7,8-tetrahydrofolate (MNXM1102150; chebi:15636), C20H21N7O6, charge -2, SMILES NC1=NC2=C(C(=O)N1)N1CN(C3=CC=C(C(=O)N[C@@H](CCC(=O)[O-])C(=O)[O-])C=C3)C[C@H]1CN2
- Reduced electron-transferring flavoprotein (MNXM162270; keggC:C04570)
- sarcosine (MNXM300; chebi:57433), C3H7NO2, charge 0, SMILES C[NH2+]CC(=O)[O-]
- (6S)-5,6,7,8-tetrahydrofolate (MNXM1103936; chebi:57453), C19H21N7O6, charge -2, SMILES NC1=NC2=C(N[C@@H](CNC3=CC=C(C(=O)N[C@@H](CCC(=O)[O-])C(=O)[O-])C=C3)CN2)C(=O)N1
- Electron-transferring flavoprotein (MNXM2228; keggC:C04253)
- N,N-dimethylglycine (MNXM464; chebi:58251), C4H9NO2, charge 0, SMILES C[NH+](C)CC(=O)[O-]
EC numbers: 1.5.8.4 (dimethylglycine dehydrogenase)

The same reaction in each source database:
- KEGG R01565 (N,N-dimethylglycine,5,6,7,8-tetrahydrofolate:electron-transferflavoprotein oxidoreductase (demethylating,5,10-methylenetetrahydrofolate-forming)): N,N-Dimethylglycine + Tetrahydrofolate + Electron-transferring flavoprotein <=> Sarcosine + 5,10-Methylenetetrahydrofolate + Reduced electron-transferring flavoprotein
